Fatty acid regulation of hepatic lipid metabolism
Fatty acid regulation of hepatic lipid metabolism. Donald B. Jump. Curr Opin Clin Nutr Metab Care. ;14(2):115-120. PMC3356999, F1

(a) De-novo lipogenesis (DNL) and monounsaturated fatty acid (MUFA) synthesis. The pathway illustrates the conversion of dietary glucose and palmitate to 16-carbon and 18-carbon saturated and monounsaturated fatty acids by acetyl CoA carboxylase (ACC), fatty acid synthase (FASN), fatty acid elongase-5 and fatty acid elongase-6 (Elovl5 and Elovl6), and stearoyl CoA desaturase (SCD). (b) Polyunsaturated fatty acid (PUFA) synthesis. The pathway illustrates the conversion of dietary essential fatty acids, C18 : 2, ω6 and C18 : 3, ω3 to C20–22 PUFAs by fatty acid desaturases (FADS1, FADS2), fatty acid elongases (Elovl2, Elovl5) and peroxisomal β-oxidation. Fatty acids in bold are the predominant PUFAs found in liver, that is, 18 : 2, ω6, 20 : 4, ω6, 22 : 6, ω3. *, precursors to bioactive eicosanoids and docosanoids; #, robust activator of PPARα; $, robust suppressor of nuclear content of SREBP-1.

Text mining of the figure suggests these Homo sapiens genes: FADS2, FADS1, FASN, ELOVL6, ELOVL2, ELOVL5, SCD
